MNXR157425: reaction in the MetaNetX namespace

Reaction: NADH + tyramine + O2 = dopamine + NAD(+)
Not balanced or not checked.

The same reaction in each source database:
- BiGG FBFM2: Nicotinamide adenine dinucleotide + Dopamine = Nicotinamide adenine dinucleotide - reduced + O2 O2 + Tyramine
